Organism: Homo sapiens

Receptors in cell-cell communication lists:
NMUR1 (Neuromedin-U receptor 1): listed by Baccin 2019 (via LIANA), CellChatDB (via LIANA), CellChatDB v2, CellPhoneDB (via LIANA), CellPhoneDB v5, CellTalkDB, Cellinker (via LIANA), ConnectomeDB2025, Guide to Pharmacology (via LIANA), HPMR (via LIANA), LIANA consensus, LRdb, NicheNet v1, NicheNet v2, OmniPath ligrecextra, Pavlicev 2017, Ramilowski 2015, connectomeDB2020, iTALK; [this ligand] signalling; secreted signaling; KEGG: hsa04080; Signaling by Neuromedin; ligand-receptor; secreted ligand; literature supported; stimulation; PMID 10894543, 15292653, 10899166, 15331768, 10811630, 35440625
NMUR2 (Neuromedin-U receptor 2): listed by Baccin 2019 (via LIANA), CellChatDB (via LIANA), CellChatDB v2, CellPhoneDB (via LIANA), CellPhoneDB v5, CellTalkDB, Cellinker (via LIANA), ConnectomeDB2025, Guide to Pharmacology (via LIANA), HPMR (via LIANA), LIANA consensus, LRdb, NicheNet v1, NicheNet v2, OmniPath ligrecextra, Pavlicev 2017, Ramilowski 2015, connectomeDB2020, iTALK; [this ligand] signalling; secreted signaling; KEGG: hsa04080; Signaling by Neuromedin; ligand-receptor; secreted ligand; literature supported; stimulation; PMID 10894543, 15292653, 10899166, 15331768, 10887190, 35440625, 36575163
MTNR1A (Melatonin receptor type 1A): listed by CellTalkDB, LIANA consensus, LRdb, NicheNet v1, OmniPath ligrecextra; predicted; PMID 32196115
ADRA2A (Alpha-2A adrenergic receptor): listed by CellTalkDB, LIANA consensus, LRdb, OmniPath ligrecextra; PMID 32196115
GRM7 (Metabotropic glutamate receptor 7): listed by CellTalkDB, LIANA consensus, LRdb, OmniPath ligrecextra; PMID 32196115
ACKR3 (Atypical chemokine receptor 3): listed by NicheNet v1; predicted
AGTR1 (Type-1 angiotensin II receptor): listed by NicheNet v1; predicted
AGTR2 (Type-2 angiotensin II receptor): listed by NicheNet v1; predicted
APLNR (Apelin receptor): listed by NicheNet v1; predicted
AVPR1A (Vasopressin V1a receptor): listed by NicheNet v1; predicted
AVPR1B (Vasopressin V1b receptor): listed by NicheNet v1; predicted
BDKRB1 (B1 bradykinin receptor): listed by NicheNet v1; predicted
BDKRB2 (B2 bradykinin receptor): listed by NicheNet v1; predicted
C3AR1 (C3a anaphylatoxin chemotactic receptor): listed by NicheNet v1; predicted
C5AR1 (C5a anaphylatoxin chemotactic receptor 1): listed by NicheNet v1; predicted
CCKAR (Cholecystokinin receptor type A): listed by NicheNet v1; predicted
CCKBR (Gastrin/cholecystokinin type B receptor): listed by NicheNet v1; predicted
CCR1 (C-C chemokine receptor type 1): listed by NicheNet v1; predicted
CCR10 (C-C chemokine receptor type 10): listed by NicheNet v1; predicted
CCR2 (C-C chemokine receptor type 2): listed by NicheNet v1; predicted
CCR3 (C-C chemokine receptor type 3): listed by NicheNet v1; predicted
CCR4 (C-C chemokine receptor type 4): listed by NicheNet v1; predicted
CCR5 (C-C chemokine receptor type 5): listed by NicheNet v1; predicted
CCR6 (C-C chemokine receptor type 6): listed by NicheNet v1; predicted
CCR7 (C-C chemokine receptor type 7): listed by NicheNet v1; predicted
CCR8 (C-C chemokine receptor type 8): listed by NicheNet v1; predicted
CCR9 (C-C chemokine receptor type 9): listed by NicheNet v1; predicted
CXCR1 (C-X-C chemokine receptor type 1): listed by NicheNet v1; predicted
CXCR2 (C-X-C chemokine receptor type 2): listed by NicheNet v1; predicted
CXCR3 (C-X-C chemokine receptor type 3): listed by NicheNet v1; predicted
CXCR4 (C-X-C chemokine receptor type 4): listed by NicheNet v1; predicted
CXCR5 (C-X-C chemokine receptor type 5): listed by NicheNet v1; predicted
CXCR6 (C-X-C chemokine receptor type 6): listed by NicheNet v1; predicted
EDNRA (Endothelin-1 receptor): listed by NicheNet v1; predicted
EDNRB (Endothelin receptor type B): listed by NicheNet v1; predicted
F2R (Proteinase-activated receptor 1): listed by NicheNet v1; predicted
F2RL1 (Proteinase-activated receptor 2): listed by NicheNet v1; predicted
F2RL2 (Proteinase-activated receptor 3): listed by NicheNet v1; predicted
F2RL3 (Proteinase-activated receptor 4): listed by NicheNet v1; predicted
FPR1 (N-formyl peptide receptor 1): listed by NicheNet v1; predicted
FPR2 (N-formyl peptide receptor 2): listed by NicheNet v1; predicted
GALR1 (Galanin receptor type 1): listed by NicheNet v1; predicted
GALR2 (Galanin receptor type 2): listed by NicheNet v1; predicted
GALR3 (Galanin receptor type 3): listed by NicheNet v1; predicted
GCGR (Glucagon receptor): listed by NicheNet v1; predicted
GHSR (Growth hormone secretagogue receptor type 1): listed by NicheNet v1; predicted
GNRHR (Gonadotropin-releasing hormone receptor): listed by NicheNet v1; predicted
GRM4 (Metabotropic glutamate receptor 4): listed by NicheNet v1; predicted
GRPR (Gastrin-releasing peptide receptor): listed by NicheNet v1; predicted
HCRTR1 (Orexin/Hypocretin receptor type 1): listed by NicheNet v1; predicted
HCRTR2 (Orexin receptor type 2): listed by NicheNet v1; predicted
HRH1 (Histamine H1 receptor): listed by NicheNet v1; predicted
HRH3 (Histamine H3 receptor): listed by NicheNet v1; predicted
HRH4 (Histamine H4 receptor): listed by NicheNet v1; predicted
HTR1A (5-hydroxytryptamine receptor 1A): listed by NicheNet v1; predicted
HTR1B (5-hydroxytryptamine receptor 1B): listed by NicheNet v1; predicted
HTR1D (5-hydroxytryptamine receptor 1D): listed by NicheNet v1; predicted
HTR1F (5-hydroxytryptamine receptor 1F): listed by NicheNet v1; predicted
HTR2A (5-hydroxytryptamine receptor 2A): listed by NicheNet v1; predicted
HTR2B (5-hydroxytryptamine receptor 2B): listed by NicheNet v1; predicted
HTR2C (5-hydroxytryptamine receptor 2C): listed by NicheNet v1; predicted
HTR5A (5-hydroxytryptamine receptor 5A): listed by NicheNet v1; predicted
IL20RB (Interleukin-20 receptor subunit beta): listed by NicheNet v1; predicted
KISS1R (KiSS-1 receptor): listed by NicheNet v1; predicted
LPAR1 (Lysophosphatidic acid receptor 1): listed by NicheNet v1; predicted
LPAR2 (Lysophosphatidic acid receptor 2): listed by NicheNet v1; predicted
LPAR4 (Lysophosphatidic acid receptor 4): listed by NicheNet v1; predicted
MCHR1 (Melanin-concentrating hormone receptor 1): listed by NicheNet v1; predicted
MTNR1B (Melatonin receptor type 1B): listed by NicheNet v1; predicted
NMBR (Neuromedin-B receptor): listed by NicheNet v1; predicted
NPBWR1 (Neuropeptides B/W receptor type 1): listed by NicheNet v1; predicted
NPFFR1 (Neuropeptide FF receptor 1): listed by NicheNet v1; predicted
NPFFR2 (Neuropeptide FF receptor 2): listed by NicheNet v1; predicted
NPSR1 (Neuropeptide S receptor): listed by NicheNet v1; predicted
NPY1R (Neuropeptide Y receptor type 1): listed by NicheNet v1; predicted
NPY2R (Neuropeptide Y receptor type 2): listed by NicheNet v1; predicted
NPY4R (Neuropeptide Y receptor type 4): listed by NicheNet v1; predicted
NPY5R (Neuropeptide Y receptor type 5): listed by NicheNet v1; predicted
NTSR1 (Neurotensin receptor type 1): listed by NicheNet v1; predicted
NTSR2 (Neurotensin receptor type 2): listed by NicheNet v1; predicted
OPRD1 (Delta-type opioid receptor): listed by NicheNet v1; predicted
OPRK1 (Kappa-type opioid receptor): listed by NicheNet v1; predicted
OPRL1 (Nociceptin receptor): listed by NicheNet v1; predicted
OPRM1 (Mu-type opioid receptor): listed by NicheNet v1; predicted
OXTR (Oxytocin receptor): listed by NicheNet v1; predicted
P2RY14 (P2Y purinoceptor 14): listed by NicheNet v1; predicted
PROKR1 (Prokineticin receptor 1): listed by NicheNet v1; predicted
PROKR2 (Prokineticin receptor 2): listed by NicheNet v1; predicted
PTGDR2 (Prostaglandin D2 receptor 2): listed by NicheNet v1; predicted
QRFPR (Pyroglutamylated RF-amide peptide receptor): listed by NicheNet v1; predicted
RXFP3 (Relaxin-3 receptor 1): listed by NicheNet v1; predicted
RXFP4 (Relaxin-3 receptor 2): listed by NicheNet v1; predicted
SSTR1 (Somatostatin receptor type 1): listed by NicheNet v1; predicted
SSTR2 (Somatostatin receptor type 2): listed by NicheNet v1; predicted
SSTR3 (Somatostatin receptor type 3): listed by NicheNet v1; predicted
SSTR4 (Somatostatin receptor type 4): listed by NicheNet v1; predicted
SSTR5 (Somatostatin receptor type 5): listed by NicheNet v1; predicted
TACR1 (Substance-P receptor): listed by NicheNet v1; predicted
TACR2 (Substance-K receptor): listed by NicheNet v1; predicted
TACR3 (Neuromedin-K receptor): listed by NicheNet v1; predicted
TRHR (Thyrotropin-releasing hormone receptor): listed by NicheNet v1; predicted
UTS2R (Urotensin-2 receptor): listed by NicheNet v1; predicted
XCR1 (Chemokine XC receptor 1): listed by NicheNet v1; predicted

Ligand: NMU
Protein name: Neuromedin-U